Organism: Homo sapiens
Source: miRTarBase
Content: experimentally tested microRNA to target interactions; genes are those of the organism named

Weak evidence from HITS-CLIP, PMID 19536157 (9):
DPYSL5, PGPEP1, MAP3K9, BTNL3, MYORG, TSPAN11, SCAND3, ZNF503, ZCCHC24

Weak evidence from HITS-CLIP, PMID 21572407 (1):
- SMIM19 (small integral membrane protein 19)

Weak evidence from HITS-CLIP, PMID 22927820 (2):
- ZNF674 (zinc finger protein 674)
- SNX27 (sorting nexin 27)

Weak evidence from HITS-CLIP, PMID 23313552 (82):
ADH5, ADIPOQ, AGBL5, AGTRAP, AGXT2, ANKRD40, ARL10, C11orf58, CAMLG, CCDC80, CDH7, CEP104, CLCC1, COX18, DHDDS, DHODH, DTD2, EPG5, EVI5, FBXO45, FYTTD1, GAPVD1, GARIN1A, GEMIN4, GLUL,
GOLGA3, GP5, GPBP1, GPKOW, HAVCR1, INMT, KIAA1328, LLGL1, MANSC1, MED16, MICOS10, MOB3A, MOCS3, MRNIP, MSL2, MTA1, MYADM, NCMAP, NDUFS5, PIGR, PJVK, PLLP, PNMA2, PRR13, PURB,
QPCTL, RAB33B, RAB4A, RETREG2, SCNM1, SFT2D2, SIT1, SLC1A5, SLC25A32, SLC27A1, SLC60A1, SNRPD3, SPAST, SYTL3, TACO1, TES, TMEM120B, TMPRSS12, TTC21B, WARS1, YME1L1, ZMYM1, ZNF117, ZNF17, ZNF460,
ZNF548, ZNF641, ZNF681, ZNF695, ZNF708, ZNF749, ZYG11A

Weak evidence from HITS-CLIP, PMID 23706177 (21):
- EXOSC2 (exosome component 2)
- DUSP19 (dual specificity phosphatase 19)
- ARL8B (ARF like GTPase 8B)
- PRIM2 (DNA primase subunit 2)
- BRI3BP (BRI3 binding protein)
- INTS7 (integrator complex subunit 7)
- PHACTR4 (phosphatase and actin regulator 4)
- MAPK1IP1L (mitogen-activated protein kinase 1 interacting protein 1 like)
- COX6B1 (cytochrome c oxidase subunit 6B1)
- F2RL2 (coagulation factor II thrombin receptor like 2)
- SLC38A7 (solute carrier family 38 member 7)
- PRXL2C (peroxiredoxin like 2C)
- SMS (spermine synthase)
- PLEKHB2 (pleckstrin homology domain containing B2)
- ZDBF2 (zinc finger DBF-type containing 2)
- ITGA3 (integrin subunit alpha 3)
- IBA57 (iron-sulfur cluster assembly factor IBA57)
- IKZF3 (IKAROS family zinc finger 3)
- SAR1A (secretion associated Ras related GTPase 1A)
- EIF4A3 (eukaryotic translation initiation factor 4A3)
- TRMT9B (tRNA methyltransferase 9B (putative))

Weak evidence from HITS-CLIP, PMID 23824327 (171):
ABI2, ACAA2, ACAP2, AFG2A, AGAP9, AHR, AKIP1, ANGPT4, APOBEC3F, AQP6, ARL4C, ARMH3, ARSK, ATF6, ATL3, ATP1B4, ATP6V1A, CAPN7, CAPZB, CBY3, CCDC77, CCL22, CD3D, CDKAL1, CEP43,
CEP97, CERT1, CHMP1B, CHORDC1, CLEC7A, CLSTN1, COXFA4P1, CPM, CPSF2, CRCP, CRIPT, CRKL, CRTAP, CSTF1, DESI1, DNAH9, DNAL1, DOCK7, DSEL, DSN1, EBNA1BP2, ERCC6L2, FANCA, FAT3, FBXW8,
FOSL2, FRRS1, FXYD6, GCNT4, GLP2R, GPC4, GRWD1, HECTD3, HINT1, HOOK3, HSD17B12, IGF1, IGSF6, ING1, ITGB3, KIAA1210, KIF1C, KLHL21, KLHL26, KLLN, LINC00598, LONRF2, LRIG2, LRRC47, LYSET,
MACF1, MBL2, MCF2L2, MED28, MMAB, MOB1B, MRPS16, MYH9, NAV1, NDUFA7, NKRF, NPR1, NUDT19, NUP155, OSBPL10, OSBPL2, PAPOLA, PCDHB11, PDE7A, PGAM5, PLCE1, PLD6, PLEKHA1, PLEKHH1, POLR2J3,
POLR3D, POLR3K, POPDC1, PPEF2, PPM1D, PPM1L, PPTC7, PRICKLE1, PRRG4, PTRH2, RAB36, RAP2B, RASSF9, RBMS2, RFTN2, RHOF, RNF24, RPL7L1, RRAD, SCD5, SGTB, SLC10A6, SLC16A4, SLC1A2, SLC25A34,
SLC29A4, SLFN12L, SMAD9, SMTNL2, SNRPD1, SNX1, SSR1, SSR3, STK4, STRIP2, SYNJ2, TBC1D19, TESMIN, THAP5, TIAL1, TMEM91, TMPPE, TMPRSS11BNL, TMTC1, TOR1AIP2, TOX4, TRAF3IP2, TRIM13, TRIM65, TRIM66,
TRUB2, TTC39B, UBE2D4, UBXN2B, ULBP3, UPK3BL1, UQCRQ, WDR75, WIZ, WWTR1, XKR4, ZKSCAN3, ZNF124, ZNF280C, ZNF284, ZNF324B, ZNF500, ZNF665, ZNF701, ZNF770, ZNF878

Weak evidence from HITS-CLIP, PMID 24906430 (1):
UBLCP1

Weak evidence from HITS-CLIP, PMID 27418678 (9):
ARL5C, MAPKAPK5, MATN3, NRIP3, RAB21, RBM43, SHISA2, TRAPPC2, TVP23C

Weak evidence from PAR-CLIP, PMID 20371350 (16):
- ONECUT3 (one cut homeobox 3)
- HES6 (hes family bHLH transcription factor 6)
- EXOC8 (exocyst complex component 8)
- DNAJC24 (DnaJ heat shock protein family (Hsp40) member C24)
- DNAH10OS (dynein axonemal heavy chain 10 opposite strand)
- SUSD1 (sushi domain containing 1)
- SLC35E2A (solute carrier family 35 member E2A (pseudogene))
- GPRC5C (G protein-coupled receptor class C group 5 member C)
- AP5Z1 (adaptor related protein complex 5 subunit zeta 1)
- TRAF6 (TNF receptor associated factor 6)
- GCFC2 (GC-rich sequence DNA-binding factor 2)
- ZBTB37 (zinc finger and BTB domain containing 37)
- TPCN2 (two pore segment channel 2)
- IQSEC3 (IQ motif and Sec7 domain ArfGEF 3)
- PLAGL2 (PLAG1 like zinc finger 2)
- ARPC3 (actin related protein 2/3 complex subunit 3)

Weak evidence from PAR-CLIP, PMID 21572407 (3):
KLF8, PMPCA, BMP3

Weak evidence from PAR-CLIP, PMID 22012620 (2):
- RPRD2 (regulation of nuclear pre-mRNA domain containing 2)
- PHC1 (polyhomeotic homolog 1)

Weak evidence from PAR-CLIP, PMID 22100165 (3):
- RAD51B (RAD51 paralog B)
- BEST3 (bestrophin 3)
- ZNF491 (zinc finger protein 491)

Weak evidence from PAR-CLIP, PMID 23446348 (38):
ALG10B, ARL5B, ATXN3, BCL2L13, CEP20, DFFA, DNAH17, DNAJC8, DUSP28, ESCO2, FBXW2, HACD2, IRAK3, KCNE3, LSG1, METTL14, NCKIPSD, NRF1, OR7D2, PDGFRA, PDRG1, RAD51, RPP30, RRP7A, SLC25A45,
SUGT1, SUMF2, TMEM11, TMEM167A, TMEM41B, UBXN2A, ZCCHC8, ZFAND4, ZNF250, ZNF280B, ZNF70, ZNF799, ZNF860

Weak evidence from PAR-CLIP, PMID 23592263 (141):
- ACADL (acyl-CoA dehydrogenase long chain)
- ACOT9 (acyl-CoA thioesterase 9)
- ADA2 (adenosine deaminase 2)
- ADAR (adenosine deaminase RNA specific)
- AEN (apoptosis enhancing nuclease)
- APH1A (aph-1A gamma-secretase subunit)
- ASB16 (ankyrin repeat and SOCS box containing 16)
- ATG12 (autophagy related 12)
- B3GALT5 (beta-1,3-galactosyltransferase 5)
- BTF3L4 (basic transcription factor 3 like 4)
- C1RL (complement C1r subcomponent like)
- C3 (complement C3)
- CDCA4 (cell division cycle associated 4)
- CES3 (carboxylesterase 3)
- CIAPIN1 (cytokine induced apoptosis inhibitor 1)
- CLSPN (claspin)
- COL5A1 (collagen type V alpha 1 chain)
- CRISPLD2 (cysteine rich secretory protein LCCL domain containing 2)
- CRLF3 (cytokine receptor like factor 3)
- CRY2 (cryptochrome circadian regulator 2)
- CTDNEP1 (CTD nuclear envelope phosphatase 1)
- CYP20A1 (cytochrome P450 family 20 subfamily A member 1)
- CYP2W1 (cytochrome P450 family 2 subfamily W member 1)
- DDN (dendrin)
- DDX19A (DEAD-box helicase 19A)
- DHX40 (DEAH-box helicase 40)
- DISC1 (DISC1 scaffold protein)
- DPH2 (diphthamide biosynthesis 2)
- DPM2 (dolichyl-phosphate mannosyltransferase subunit 2, regulatory)
- EPHB2 (EPH receptor B2)
- EPN1 (epsin 1)
- FADS6 (fatty acid desaturase 6)
- FAM43A (family with sequence similarity 43 member A)
- FBXL18 (F-box and leucine rich repeat protein 18)
- FEM1A (fem-1 homolog A)
- FGFR4 (fibroblast growth factor receptor 4)
- FNDC3B (fibronectin type III domain containing 3B)
- GCDH (glutaryl-CoA dehydrogenase)
- GRINA (glutamate ionotropic receptor NMDA type subunit associated protein 1)
- HAUS3 (HAUS augmin like complex subunit 3)
- HAVCR2 (hepatitis A virus cellular receptor 2)
- HDLBP (high density lipoprotein binding protein)
- HIC2 (HIC ZBTB transcriptional repressor 2)
- HOXC4 (homeobox C4)
- ICOSLG (inducible T cell costimulator ligand)
- IGFBP4 (insulin like growth factor binding protein 4)
- KANSL1 (KAT8 regulatory NSL complex subunit 1)
- KBTBD12 (kelch repeat and BTB domain containing 12)
- KHSRP (KH-type splicing regulatory protein)
- KLHDC8A (kelch domain containing 8A)
- LAX1 (lymphocyte transmembrane adaptor 1)
- LNPK (lunapark, ER junction formation factor)
- LRRC20 (leucine rich repeat containing 20)
- MARVELD2 (MARVEL domain containing 2)
- MAT2A (methionine adenosyltransferase 2A)
- MAZ (MYC associated zinc finger protein)
- MBD6 (methyl-CpG binding domain protein 6)
- MIGA2 (mitoguardin 2)
- MLLT1 (MLLT1 super elongation complex subunit)
- MORN4 (MORN repeat containing 4)
- MPLKIP (M-phase specific PLK1 interacting protein)
- MRPL12 (mitochondrial ribosomal protein L12)
- MTMR10 (myotubularin related protein 10)
- MXRA7 (matrix remodeling associated 7)
- NCOR2 (nuclear receptor corepressor 2)
- NOA1 (nitric oxide associated 1)
- NOM1 (nucleolar protein with MIF4G domain 1)
- NOS1AP (nitric oxide synthase 1 adaptor protein)
- NUFIP2 (nuclear FMR1 interacting protein 2)
- NUP43 (nucleoporin 43)
- OPA3 (outer mitochondrial membrane lipid metabolism regulator OPA3)
- OTULINL (OTU deubiquitinase with linear linkage specificity like)
- PARP11 (poly(ADP-ribose) polymerase family member 11)
- PDE7B (phosphodiesterase 7B)
- PFKFB3 (6-phosphofructo-2-kinase/fructose-2,6-biphosphatase 3)
- PGAM4 (phosphoglycerate mutase family member 4)
- PGM2L1 (phosphoglucomutase 2 like 1)
- PHAX (phosphorylated adaptor for RNA export)
- PHF12 (PHD finger protein 12)
- PITPNA (phosphatidylinositol transfer protein alpha)
- PITPNM3 (PITPNM family member 3)
- PLXND1 (plexin D1)
- PNPLA6 (patatin like domain 6, lysophospholipase)
- PRR12 (proline rich 12)
- QDPR (quinoid dihydropteridine reductase)
- RAB2B (RAB2B, member RAS oncogene family)
- RARA (retinoic acid receptor alpha)
- RBM8A (RNA binding motif protein 8A)
- RFT1 (RFT1 glycolipid translocator homolog)
- RTKN (rhotekin)
- SACK1B (scaffolding CK1 anchoring protein B)
- SAMD4B (sterile alpha motif domain containing 4B)
- SCAMP4 (secretory carrier membrane protein 4)
- SCO1 (synthesis of cytochrome C oxidase 1)
- SERAC1 (serine active site containing 1)
- SERBP1 (SERPINE1 mRNA binding protein 1)
- SIPA1 (signal-induced proliferation-associated 1)
- SLC11A2 (solute carrier family 11 member 2)
- SLC19A3 (solute carrier family 19 member 3)
- SLC30A7 (solute carrier family 30 member 7)
- SLC35F6 (solute carrier family 35 member F6)
- SLC7A5 (solute carrier family 7 member 5)
- SRRD (SRR1 domain containing)
- SSBP2 (single stranded DNA binding protein 2)
- SUV39H1 (SUV39H1 histone lysine methyltransferase)
- TANGO2 (transport and golgi organization 2 homolog)
- TASOR (transcription activation suppressor)
- TBC1D25 (TBC1 domain family member 25)
- TBXA2R (thromboxane A2 receptor)
- TLCD2 (TLC domain containing 2)
- TM6SF2 (transmembrane 6 superfamily member 2)
- TMEM184C (transmembrane protein 184C)
- TMEM209 (transmembrane protein 209)
- TMEM239 (transmembrane protein 239)
- TMEM63C (transmembrane protein 63C)
- TOMM20 (translocase of outer mitochondrial membrane 20)
- TOR2A (torsin family 2 member A)
- TSPYL4 (TSPY like 4)
- TTLL1 (TTL family tubulin polyglutamylase complex subunit L1)
- TTLL9 (tubulin tyrosine ligase like 9)
- TUBB2A (tubulin beta 2A class IIa)
- UBE2B (ubiquitin conjugating enzyme E2 B)
- UNC13A (unc-13 homolog A)
- UST (uronyl 2-sulfotransferase)
- VCL (vinculin)
- VWA1 (von Willebrand factor A domain containing 1)
- WEE1 (WEE1 G2 checkpoint kinase)
- WNT7B (Wnt family member 7B)
- XRCC6 (X-ray repair cross complementing 6)
- YAE1 (YAE1 maturation factor of ABCE1)
- ZFP69B (ZFP69 zinc finger protein B)
- ZNF28 (zinc finger protein 28)
- ZNF317 (zinc finger protein 317)
- ZNF394 (zinc finger protein 394)
- ZNF451 (zinc finger protein 451)
- ZNF490 (zinc finger protein 490)
- ZNF557 (zinc finger protein 557)
- ZNF584 (zinc finger protein 584)
- ZNF587 (zinc finger protein 587)
- ZNF611 (zinc finger protein 611)
- ZNF8 (zinc finger protein 8)

Weak evidence from PAR-CLIP, PMID 24398324 (4):
H2BC5, KRT8, RAB11FIP4, SNTN

Weak evidence from PAR-CLIP, PMID 26701625 (77):
ADRM1, AGAP1, AHDC1, ALDOA, ANKRD52, BCL2L1, BICDL1, BZW1, C11orf98, C17orf75, CASTOR2, CDCP1, CDKN1A, CHST1, CLEC17A, CRX, DDR1, DUSP4, EIF1AD, FAHD1, FURIN, GEN1, GPAT4, GPRC5A, GTF3C1,
INAFM1, IP6K1, KIAA0513, KLC2, KLHDC10, KLHL36, MAP2K7, MICB, MICOS10-NBL1, MYO18A, MYPN, NACC1, NBL1, NCEH1, NIBAN2, NPTXR, NTSR1, PCCB, PDCL3, PEAK1, PELP1, PGAM1, PGBD4, PHC2, PIGW,
PLCD3, PPP2R1A, PRR27, PSAP, RAB1B, RNF187, RNMT, SART3, SETD7, SLC5A5, SLC6A17, SOCS7, SPEM1, SUPT7L, TCTN2, TERF1, TGFBR3L, TRAF7, TRMU, TSKU, TTC9C, UBE2D3, YWHAZ, YY1, ZBTB3,
ZNF560, ZNF726

Weak evidence from PAR-CLIP, PMID 27292025 (98):
- LYZ (lysozyme)
- XTBD1 (XRN2 binding domain containing 1)
- TTL (tubulin tyrosine ligase)
- CYP51A1 (cytochrome P450 family 51 subfamily A member 1)
- DMKN (dermokine)
- YES1 (YES proto-oncogene 1, Src family tyrosine kinase)
- CD180 (CD180 molecule)
- S1PR2 (sphingosine-1-phosphate receptor 2)
- SP140L (SP140 like nuclear body protein)
- RASA4 (RAS p21 protein activator 4)
- SCRG1 (stimulator of chondrogenesis 1)
- MSMO1 (methylsterol monooxygenase 1)
- INTS13 (integrator complex subunit 13)
- FOXK1 (forkhead box K1)
- SENP5 (SUMO specific peptidase 5)
- TNNI1 (troponin I1, slow skeletal type)
- BKGD (beta-keto-L-gulonate decarboxylase)
- MDM2 (MDM2 proto-oncogene)
- RAB5B (RAB5B, member RAS oncogene family)
- WFDC8 (WAP four-disulfide core domain 8)
- CYTH2 (cytohesin 2)
- PPFIBP1 (PPFIB scaffold protein 1)
- CLN8 (CLN8 transmembrane ER and ERGIC protein)
- GNAI3 (G protein subunit alpha i3)
- SIGLEC14 (sialic acid binding Ig like lectin 14)
- TCF23 (transcription factor 23)
- SLC2A5 (solute carrier family 2 member 5)
- FDXACB1 (ferredoxin-fold anticodon binding domain containing 1)
- PLEKHG3 (pleckstrin homology and RhoGEF domain containing G3)
- TRAPPC2B (trafficking protein particle complex subunit 2B)
- BCL10 (BCL10 immune signaling adaptor)
- RESF1 (retroelement silencing factor 1)
- RANBP6 (RAN binding protein 6)
- ABCG8 (ATP binding cassette subfamily G member 8)
- USP6NL (USP6 N-terminal like)
- PRR5-ARHGAP8 (PRR5-ARHGAP8 readthrough)
- RPL18A (ribosomal protein L18a)
- CNBP (CCHC-type zinc finger nucleic acid binding protein)
- CRPPA (CDP-L-ribitol pyrophosphorylase A)
- TGS1 (trimethylguanosine synthase 1)
- NOL9 (nucleolar protein 9)
- RDH10 (retinol dehydrogenase 10)
- FOXP4 (forkhead box P4)
- RBSN (rabenosyn, RAB effector)
- NPC1L1 (NPC1 like intracellular cholesterol transporter 1)
- TYRO3 (TYRO3 protein tyrosine kinase)
- SERTAD1 (SERTA domain containing 1)
- SPATA2 (spermatogenesis associated 2)
- TRIM72 (tripartite motif containing 72)
- FAM151B (family with sequence similarity 151 member B)
- YIF1B (Yip1 interacting factor homolog B, membrane trafficking protein)
- CDC42EP4 (CDC42 effector protein 4)
- ULK2 (unc-51 like autophagy activating kinase 2)
- ZDHHC24 (zDHHC palmitoyltransferase 24)
- GABARAP (GABA type A receptor-associated protein)
- ZSCAN22 (zinc finger and SCAN domain containing 22)
- NFAT5 (nuclear factor of activated T cells 5)
- IGSF8 (immunoglobulin superfamily member 8)
- ZNF790 (zinc finger protein 790)
- MYOM2 (myomesin 2)
- POTEG (POTE ankyrin domain family member G)
- EEF2K (eukaryotic elongation factor 2 kinase)
- PPP1R12B (protein phosphatase 1 regulatory subunit 12B)
- GIPC1 (GIPC PDZ domain containing family member 1)
- GINM1 (glycosylated integral membrane protein 1)
- GGCX (gamma-glutamyl carboxylase)
- RIF1 (replication timing regulatory factor 1)
- DUSP9 (dual specificity phosphatase 9)
- TXNDC16 (thioredoxin domain containing 16)
- CLPB (ClpB family mitochondrial disaggregase)
- MRPS23 (mitochondrial ribosomal protein S23)
- POTEM (POTE ankyrin domain family member M)
- CGNL1 (cingulin like 1)
- SPTLC3 (serine palmitoyltransferase long chain base subunit 3)
- DNTTIP2 (deoxynucleotidyltransferase terminal interacting protein 2)
- ESF1 (ESF1 nucleolar pre-rRNA processing protein)
- TRMO (tRNA methyltransferase O)
- LRRC3C (leucine rich repeat containing 3C)
- ASPA (aspartoacylase)
- CDR1 (cerebellar degeneration related 1)
- SRSF7 (serine and arginine rich splicing factor 7)
- HSD17B13 (hydroxysteroid 17-beta dehydrogenase 13)
- FBXO48 (F-box protein 48)
- VPS53 (VPS53 subunit of GARP complex)
- HEXA (hexosaminidase subunit alpha)
- PDZD8 (PDZ domain containing 8)
- ZNF329 (zinc finger protein 329)
- GCNT3 (glucosaminyl (N-acetyl) transferase 3, mucin type)
- YPEL2 (yippee like 2)
- DYNC1LI2 (dynein cytoplasmic 1 light intermediate chain 2)
- REEP3 (receptor accessory protein 3)
- ZNF713 (zinc finger protein 713)
- TMED10 (transmembrane p24 trafficking protein 10)
- IRGQ (immunity related GTPase Q)
- RC3H1 (ring finger and CCCH-type domains 1)
- PTK6 (protein tyrosine kinase 6)
- GNPTG (N-acetylglucosamine-1-phosphate transferase subunit gamma)
- OCIAD2 (OCIA domain containing 2)

microRNA: hsa-miR-6799-5p
